Pathway figure: Clarification of Arachidonic Acid Metabolic Pathway Intricacies
Paper: Clarification of Arachidonic Acid Metabolic Pathway Intricacies. Hatem Tallima. ACS Omega. 2021 Jun 22;6(24):15559-15563. PMC8223202, F3

Caption: Leukotriene A4 biosynthesis by an epoxide ring formation.
